Pathway figure: Our multi-omics integrative analysis of the monolignol biosynthetic pathway in P
Paper: Improving wood properties for wood utilization through multi-omics integration in lignin biosynthesis. Jack P. Wang, et al. Nat Commun. 2018;9:1579. PMC5910405, F1
Text mining of the figure suggests these Homo sapiens genes: CCR2, TH, AIR, POMT2

Caption: Our multi-omics integrative analysis of the monolignol biosynthetic pathway in P. trichocarpa predicts wood properties for wood utilization. The pathway is represented by 21 monolignol genes (turquoise circles) identified from the genome sequence, and their corresponding transcripts (blue circles) and proteins (red circles). The gene transcript abundances can be converted to protein abundances by specific βi values from linear regression models (Supplementary Table ). The monolignol proteins in a metabolic grid convert phenylalanine to monolignols in stem-differentiating xylem. The metabolic grid consists of 24 metabolites (underlined numbers within structures), 37 reaction fluxes (white numbers on black circles), 104 reaction kinetic parameters and 103 inhibition kinetic parameters. Other enzymes, regulators, and components are involved but genes encoding these factors are unknown or not yet sufficiently characterized to be included in this study. Fluxes 16, 20, 21, and 26 were set to zero because kinetic parameters for these reactions are not currently available. Colored lines represent pathway enzyme inhibitions. Multiple linear regressions predict the lignin and wood properties. Abbreviations: Reduced nicotinamide adenine dinucleotide phosphate (NADPH), oxidized nicotinamide adenine dinucleotide phosphate (NADP+), coenzyme A (CoA), adenosine triphosphate (ATP), adenosine monophosphate (AMP), pyrophosphate (PPi), S-adenosylmethionine (SAM), S-adenosylhomocysteine (SAH)
